NosB, Cytochrome P450 (MITE MITE0000252; uniprot UPI0001AABFA3, genpept ACR48331.1)

Organism: Streptomyces actuosus
Cluster: nosiheptide (MIBiG BGC0000610)
Cofactors: Heme, Fe
Part of the NosABC hydroxylation cascade, leading to mature nosiheptide.

Reaction 1: hydroxylation. NosB hydroxylates the gamma-position of Glu6 in the nosiheptide biosynthetic pathway.
  C=C(NC(=O)c1csc(-c2nc3c(cc2O)-c2nc(cs2)C(=O)NC(C(C)O)C(=O)NC(=CC)c2nc(cs2)C(=O)NC2CCC(=O)OCc4cccc5[nH]c(c(C)c45)C(=O)SCC(NC(=O)c4csc2n4)c2nc-3cs2)n1)C(N)=O => C=C(NC(=O)c1csc(-c2nc3c(cc2O)-c2nc(cs2)C(=O)NC(C(C)O)C(=O)NC(=CC)c2nc(cs2)C(=O)NC2CC(O)C(=O)OCc4cccc5[nH]c(c(C)c45)C(=O)SCC(NC(=O)c4csc2n4)c2nc-3cs2)n1)C(N)=O (Final step in nosiheptide biosynthetic pathway, leading to mature nosiheptide)
  reaction SMARTS: [#7:3]-[#6:4](-[#6:6](-[#7:8]-[#6:9](-[#6:11]1:[#7:84]:[#6:14](-[#6:15]2:[#7:17]:[#6:18]3-[#6:20]4:[#7:83]:[#6:23](-[#6:24]5-[#7:82]-[#6:80](=[#8:81])-[#6:77]6:[#6:78]:[#16:79]:[#6:75](:[#7:76]:6)-[#6:45](-[#7:46]-[#6:47](-[#6:49]6:[#7:74]:[#6:52](-[#6:53](-[#7:56]-[#6:57](-[#6:59](-[#6:71](-[#8:73])-[#6:72])-[#7:60]-[#6:61](-[#6:63]7:[#7:70]:[#6:66](-[#6:67]:3:[#6:68]:[#6:16]:2):[#16:65]:[#6:64]:7)=[#8:62])=[#8:58])=[#6:54]-[#6:55]):[#16:51]:[#6:50]:6)=[#8:48])-[#6:44]-[#6:43]-[#6:41](=[#8:42])-[#8:40]-[#6:39]-[#6:35]2:[#6:36]3:[#6:37](-[#6:38]):[#6:29](:[n&H1:30]:[#6:31]:3:[#6:32]:[#6:33]:[#6:34]:2)-[#6:27](=[#8:28])-[#16:26]-[#6:25]-5):[#16:22]:[#6:21]:4):[#16:13]:[#6:12]:1)=[#8:10])=[#6:7])=[#8:5]>>[#7:3]-[#6:4](-[#6:6](-[#7:8]-[#6:9](-[#6:11]1:[#7:84]:[#6:14](-[#6:15]2:[#7:17]:[#6:18]3-[#6:20]4:[#7:83]:[#6:23](-[#6:24]5-[#7:82]-[#6:80](=[#8:81])-[#6:77]6:[#6:78]:[#16:79]:[#6:75](:[#7:76]:6)-[#6:45](-[#7:46]-[#6:47](-[#6:49]6:[#7:74]:[#6:52](-[#6:53](-[#7:56]-[#6:57](-[#6:59](-[#6:71](-[#8:73])-[#6:72])-[#7:60]-[#6:61](-[#6:63]7:[#7:70]:[#6:66](-[#6:67]:3:[#6:68]:[#6:16]:2):[#16:65]:[#6:64]:7)=[#8:62])=[#8:58])=[#6:54]-[#6:55]):[#16:51]:[#6:50]:6)=[#8:48])-[#6:44]-[#6:43](-[#8])-[#6:41](=[#8:42])-[#8:40]-[#6:39]-[#6:35]2:[#6:36]3:[#6:37](-[#6:38]):[#6:29](:[n&H1:30]:[#6:31]:3:[#6:32]:[#6:33]:[#6:34]:2)-[#6:27](=[#8:28])-[#16:26]-[#6:25]-5):[#16:22]:[#6:21]:4):[#16:13]:[#6:12]:1)=[#8:10])=[#6:7])=[#8:5]
  evidence: Heterologous expression, In vitro assay, Knock-out studies; doi:10.1002/cbic.201300427

References: doi:10.1002/cbic.201300427, doi:10.1021/cb900133x